Organism: Escherichia coli K-12 MG1655
Location: Periplasm (Potential)
General function: Involved in sulfur compound metabolic process
Specific function: Part of a binding-protein-dependent transport system for aliphatic sulfonates. Putative binding protein

Reactions:
Alkyl Sulfate + Adenosine triphosphate + Water => Adenosine diphosphate + Phosphate + Hydrogen ion + Alkyl Sulfate + ADP
Adenosine triphosphate + Water + Butanesulfonate => Adenosine diphosphate + Phosphate + Hydrogen ion + Butanesulfonate + ADP
Adenosine triphosphate + Water + ethanesulfonate => Hydrogen ion + Phosphate + Adenosine diphosphate + ethanesulfonate + ADP
Adenosine triphosphate + Water + isethionate => Adenosine diphosphate + Hydrogen ion + Phosphate + isethionate + ADP
Adenosine triphosphate + Water + methanesulfonate + Methanesulfonate => Adenosine diphosphate + Phosphate + Hydrogen ion + methanesulfonate + ADP
Cysteine-S-sulfate + Adenosine triphosphate + Water => Cysteine-S-sulfate + Adenosine diphosphate + Phosphate + Hydrogen ion + ADP

Metabolites:
ethanesulfonate; isethionate; 3-(N-morpholino)propanesulfonate; Adenosine triphosphate; ADP; Butanesulfonate; Cysteine-S-sulfate; Ethanesulfonate; Hydrogen ion; Isethionic acid; Methanesulfonate; Phosphate; Sulfoacetate; Water

Gene Ontology:
Component: cell part; membrane; outer membrane-bounded periplasmic space; periplasmic space
Function: transporter activity
Process: cellular metabolic process; establishment of localization; metabolic process; sulfur metabolic process; transport

References:
PMID 9278503, PMID 16738553, PMID 8905232, PMID 10506196

Protein: Putative aliphatic sulfonates-binding protein (ssuA, b0936, UniProt P75853)